MNXR155786: Transport of 3Alpha, 7Alpha-Dihydroxy-5Beta-Cholestanate, Sodium Symport

Reaction: 3alpha,7alpha-dihydroxy-5beta-cholestan-26-oic acid [side 1] + Na(+) [side 1] = 3alpha,7alpha-dihydroxy-5beta-cholestan-26-oic acid [side 2] + Na(+) [side 2]
Mass and charge balanced. Transport between compartments.

The same reaction in each source database:
- BiGG DHCHOLESTANATEt (Transport of 3Alpha, 7Alpha-Dihydroxy-5Beta-Cholestanate, Sodium Symport): Sodium [extracellular] + 3alpha,7alpha-Dihydroxy-5beta-cholestanate [extracellular] = Sodium [cytosol] + 3alpha,7alpha-Dihydroxy-5beta-cholestanate [cytosol]
